# Sertaconazole nitrate
KEGG drug D08510
Also called: Ertaczo (TN); Zalain (TN)

[Properties]
Formula: C20H15Cl3N2OS. HNO3
Exact mass: 498.9927
Mol weight: 500.78

[Efficacy]
Antifungal

[Targets]
sterol 14alpha-demethylase

[Class]
Antifungal
DG01883  Imidazole antifungal

[Classification]
Anatomical Therapeutic Chemical (ATC) classification > D DERMATOLOGICALS > D01 ANTIFUNGALS FOR DERMATOLOGICAL USE > D01A ANTIFUNGALS FOR TOPICAL USE > D01AC Imidazole and triazole derivatives > D01AC14 Sertaconazole
Anatomical Therapeutic Chemical (ATC) classification > G GENITO URINARY SYSTEM AND SEX HORMONES > G01 GYNECOLOGICAL ANTIINFECTIVES AND ANTISEPTICS > G01A ANTIINFECTIVES AND ANTISEPTICS, EXCL. COMBINATIONS WITH CORTICOSTEROIDS > G01AF Imidazole derivatives > G01AF19 Sertaconazole
USP drug classification > Dermatological Agents > Topical Anti-infectives > Antifungals, Dermatological > Sertaconazole
Drug groups > Antifungal > DG01883  Imidazole antifungal > DG00370  Sertaconazole
Drug classes > Antifungal > DG01883  Imidazole antifungal
Antimicrobials > Antifungals > Ergosterol biosynthesis inhibitor > Imidazole
New drug approvals in the USA [br08319.html] > New molecular entities and new therapeutic biological products
New drug approvals in the USA, Europe and Japan [br08328.html] > Approval dates by FDA, EMA and PMDA

[Comment]
Imidazole derivative
ATC code: D01AC14 G01AF19
Chemical structure group: DG00370
Product (DG00370): D08510<US>

[Cross-references]
CAS: 99592-39-9
PubChem: 96025195
LigandBox: D08510
